enabled by irx1a Drer
GO-CAM causal activity model. Organism: Danio rerio.
Gene products: irx1a, irx1b

Activities:
1. activity of irx1a [PMID 31450023]
   is causally upstream of or within regulation of cell cycle [PMID 31450023]

2. activity of irx1b [PMID 31450023]
   is causally upstream of or within regulation of cell cycle [PMID 31450023]